Gluconeogenesis in Pediococcus pentosaceus (strain ATCC 25745 / CCUG 21536 / LMG 10740 / 183-1w)

Class: Carbohydrate biosynthesis

Member: Fructose-1,6-bisphosphatase class 3, gene fbp (PEPE_0144), UniProt Q03HS1, EC 3.1.3.11
  beta-D-fructose 1,6-bisphosphate + H2O = beta-D-fructose 6-phosphate + phosphate [RHEA:11064]
  Cofactors: Mn(2+)
  Evidence for the pathway: by sequence model
Member: Glucose-6-phosphate isomerase, gene pgi (PEPE_1350), UniProt Q03EI3, EC 5.3.1.9
  alpha-D-glucose 6-phosphate = beta-D-fructose 6-phosphate [RHEA:11816]
  Location: Cytoplasm
  Evidence for the pathway: by sequence model
Member: Triosephosphate isomerase, gene tpiA (PEPE_0461), UniProt Q03GW6, EC 5.3.1.1
  D-glyceraldehyde 3-phosphate = dihydroxyacetone phosphate [RHEA:18585]
  Location: Cytoplasm
  Evidence for the pathway: by sequence model
